MNXR166932: reaction in the MetaNetX namespace

Reaction: GDP + H(+) + a mannosylinositol-1-phosphophytoceramide = GDP-alpha-D-mannose + an inositol-1-phosphophytoceramide
Mass and charge balanced.
Compounds:
- GDP (MNXM1103285; chebi:58189), C10H12N5O11P2, charge -3, SMILES NC1=NC2=C(N=CN2[C@@H]2O[C@H](COP(=O)([O-])OP(=O)([O-])[O-])[C@@H](O)[C@H]2O)C(=O)N1
- H(+) (MNXM1; mnx:PROTON), H, charge 1, SMILES [H+]
- a mannosylinositol-1-phosphophytoceramide (MNXM742245; chebi:139066), C17H29NO17P*2, charge -1, SMILES [*]C(=O)N[C@@H](COP(=O)([O-])O[C@@H]1[C@H](O)[C@H](O)[C@@H](O)[C@H](O)[C@H]1OC1O[C@H](CO)[C@@H](O)[C@H](O)[C@@H]1O)[C@H](O)[C@@H]([*])O
- GDP-alpha-D-mannose (MNXM1104188; chebi:57527), C16H23N5O16P2, charge -2, SMILES NC1=NC2=C(N=CN2[C@@H]2O[C@H](COP(=O)([O-])OP(=O)([O-])O[C@H]3O[C@H](CO)[C@@H](O)[C@H](O)[C@@H]3O)[C@@H](O)[C@H]2O)C(=O)N1
- an inositol-1-phosphophytoceramide (MNXM742242; chebi:139053), C11H19NO12P*2, charge -1, SMILES [*]C(=O)N[C@@H](COP(=O)([O-])O[C@@H]1[C@H](O)[C@H](O)[C@@H](O)[C@H](O)[C@H]1O)[C@H](O)[C@@H]([*])O

The same reaction in each source database:
- Rhea 33855: an inositol-1-phosphophytoceramide + GDP-alpha-D-mannose = a mannosylinositol-1-phosphophytoceramide + GDP + H(+)
